A KEGG ortholog group

## Functional classification
- KEGG Orthology (KO) > Brite Hierarchies > Protein families: metabolism > Peptidases and inhibitors
- Peptidases and inhibitors > Peptidase inhibitors > Family I17: WAP-type family

The ortholog described above: WAP four-disulfide core domain protein 6
KEGG ortholog K23640
Symbol: WFDC6

## Genes in model organisms
- Homo sapiens (human): WFDC6
- Mus musculus (house mouse): Wfdc6a, Wfdc6b
- Rattus norvegicus (rat): Wfdc6b, Wfdc6a

## Cross-references
- GO: 0004867

## References
- Clauss A et al. A locus on human chromosome 20 contains several genes expressing protease inhibitor domains with homology to whey acidic protein. Biochem J 368:233-42 (2002) PMID:12206714
